ATP biosynthesis

Organism: Arabidopsis thaliana
Source: AraCyc PMN 17

Reaction steps:
1. ADP [in] + phosphate [in] + 4 H+ [out] => ATP [in] + H2O [in] + 3 H+ [in] (EC 7.1.2.2; ATPSYN-RXN)
   enzyme: H(+)-transporting two-sector ATPase, encoded by ATMG01190, AT1G78900, AT2G07698, AT5G08680, ATMG00480, AT2G33040, AT5G13450, AT3G28715, AT2G07707, AT1G16820, AT5G08690, AT3G28710, AT1G51650, AT5G08670, AT5G47030
   enzyme: ATP synthase, encoded by ATCG00150.1 + ATCG00130 + ATCG00140
   enzyme: proton-transporting ATP synthase, encoded by ATCG00130, ATCG00140

Genes (18): atp1, VHA-A, AT2G07698, AT5G08680, atp8, atpI, atpF, atpH, ATP3, ATP5, AT3G28715, AT2G07707, AT1G16820, AT5G08690, AT3G28710, AT1G51650, AT5G08670, AT5G47030

Identifier: PWY-7980
Pathway class: Generation of Precursor Metabolite and Energy
Linked pathways: ADP -> adenosine ribonucleotides de novo biosynthesis
References: PMID 14985119

Summary:
EC 7.1.2.2 (previously EC 3.6.3.14) is an enzyme that uses the free energy derived from the transmembrane proton gradient to catalyze the synthesis of ATP from ADP and inorganic phosphate. Several types of ATP synthases are known. The F-type is a large enzyme found in mitochondria, chloroplasts and bacteria. The enzyme comprises two subcomplexes - a membrane sector (Fo) and a cytoplasmic-compartment sector (F1). Functionally, ATP synthase may be considered tripartite, consisting of a rotor, a rotor stalk or stator, and three catalytic sites where ATP synthesis or hydrolysis occurs[PMID 11997128, 17662937]. The enzyme is a rotary molecular nanomotor that couples the mechanical force of subunit rotation to the synthesis or hydrolysis of ATP at the enzyme's catalytic sites. Proton movement across the membrane, which is driven by the H+ electrochemical potential gradient, generates subunit rotation that drives ATP synthesis by forcing sequential conformational changes at each of the three catalytic sites. The rotor rotates by consecutive 120° angles, and performs parts of the ATP synthesis reaction during rotation. The V-type (in vacuoles and clathrin-coated vesicles) and bacterial P-type (plasma) enzymes have a similar structure but, under physiological conditions, operate in the opposite direction, utilizing energy from ATP hydrolysis to pump protons or other ions across the membrane [PMID 10600677, 21179061]. In facultative organisms such as Escherichia coli the enzyme can change its direction according to the growth mode. While the enzyme operates as an ATP synthase during aerobic respiration, it functions in the reverse direction during fermentation, catalyzing the hydrolysis of ATP to generate the electrochemical proton gradient needed for other membrane functions [PMID 14985119].
